thioredoxin-dependent peroxiredoxin
KEGG ortholog K03564
Symbol: BCP, PRXQ, DOT5
EC: 1.11.1.24

## Functional classification
- KEGG Orthology (KO) > Not Included in Pathway or Brite > Unclassified: metabolism > Enzymes with EC numbers
- Enzymes > 1. Oxidoreductases > 1.11  Acting on a peroxide as acceptor > 1.11.1  Peroxidases > 1.11.1.24  thioredoxin-dependent peroxiredoxin

## Genes in model organisms
- Saccharomyces cerevisiae (budding yeast): DOT5
- Arabidopsis thaliana (thale cress): PRXQ
- Escherichia coli K-12 MG1655: bcp
- Bacillus subtilis subsp. subtilis 168: ygaF
- Schizosaccharomyces pombe (fission yeast): bcp1
- Oryza sativa japonica (Japanese rice): 4340391
- Mycobacterium tuberculosis H37Rv: bcpB, bcp
- Pseudomonas aeruginosa PAO1: bcp
- Synechocystis sp. PCC 6803: bcp

## Cross-references
- COG: COG1225
- GO: 0008379

## References
- Izawa S et al. Nuclear thioredoxin peroxidase Dot5 in Saccharomyces cerevisiae: roles in oxidative stress response and disruption of telomeric silencing. Appl Microbiol Biotechnol 64:120-4 (2004) doi:10.1007/s00253-003-1421-5
- Reeves SA et al. Kinetic and thermodynamic features reveal that Escherichia coli BCP is an unusually versatile peroxiredoxin. Biochemistry 50:8970-81 (2011) doi:10.1021/bi200935d
